Receptor: FZD6+LRP5
Organism: Homo sapiens

Ligands in cell-cell communication lists:
1. WNT10B (Protein Wnt-10b): listed by CellCall (via LIANA), CellChatDB (via LIANA), CellChatDB v2, ICELLNET v2, LIANA consensus, OmniPath ligrecextra; WNT signalling; secreted signaling; KEGG: hsa04310; Wnt pathway; PMID 23209147, 30594556
2. WNT3A (Protein Wnt-3a): listed by CellCall (via LIANA), CellChatDB (via LIANA), CellChatDB v2, ICELLNET v2, LIANA consensus, OmniPath ligrecextra; WNT signalling; secreted signaling; KEGG: hsa04310; Wnt pathway; PMID 23209147, 24032637, 35303793
3. WNT4 (Protein Wnt-4): listed by CellCall (via LIANA), CellChatDB (via LIANA), CellChatDB v2, ICELLNET v2, LIANA consensus, OmniPath ligrecextra; WNT signalling; secreted signaling; KEGG: hsa04310; Wnt pathway; PMID 23209147, 24032637, 35303793
4. WNT1 (Proto-oncogene Wnt-1): listed by CellCall (via LIANA), CellChatDB (via LIANA), CellChatDB v2, LIANA consensus, OmniPath ligrecextra; WNT signalling; secreted signaling; KEGG: hsa04310; PMID 23209147
5. WNT10A (Protein Wnt-10a): listed by CellCall (via LIANA), CellChatDB (via LIANA), CellChatDB v2, LIANA consensus, OmniPath ligrecextra; WNT signalling; secreted signaling; KEGG: hsa04310; PMID 23209147
6. WNT16 (Protein Wnt-16): listed by CellCall (via LIANA), CellChatDB (via LIANA), CellChatDB v2, LIANA consensus, OmniPath ligrecextra; WNT signalling; secreted signaling; KEGG: hsa04310; PMID 23209147
7. WNT2 (Protein Wnt-2): listed by CellCall (via LIANA), CellChatDB (via LIANA), CellChatDB v2, LIANA consensus, OmniPath ligrecextra; WNT signalling; secreted signaling; KEGG: hsa04310; PMID 23209147
8. WNT2B (Protein Wnt-2b): listed by CellCall (via LIANA), CellChatDB (via LIANA), CellChatDB v2, LIANA consensus, OmniPath ligrecextra; WNT signalling; secreted signaling; KEGG: hsa04310; PMID 23209147
9. WNT3 (Proto-oncogene Wnt-3): listed by CellCall (via LIANA), CellChatDB (via LIANA), CellChatDB v2, LIANA consensus, OmniPath ligrecextra; WNT signalling; secreted signaling; KEGG: hsa04310; PMID 23209147
10. WNT6 (Protein Wnt-6): listed by CellCall (via LIANA), CellChatDB (via LIANA), CellChatDB v2, LIANA consensus, OmniPath ligrecextra; WNT signalling; secreted signaling; KEGG: hsa04310; PMID 23209147
11. WNT7A (Protein Wnt-7a): listed by CellCall (via LIANA), CellChatDB (via LIANA), CellChatDB v2, LIANA consensus, OmniPath ligrecextra; WNT signalling; secreted signaling; KEGG: hsa04310; PMID 23209147
12. WNT7B (Protein Wnt-7b): listed by CellCall (via LIANA), CellChatDB (via LIANA), CellChatDB v2, LIANA consensus, OmniPath ligrecextra; WNT signalling; secreted signaling; KEGG: hsa04310; PMID 23209147
13. WNT8A (Protein Wnt-8a): listed by CellCall (via LIANA), CellChatDB (via LIANA), CellChatDB v2, LIANA consensus, OmniPath ligrecextra; WNT signalling; secreted signaling; KEGG: hsa04310; PMID 23209147
14. WNT8B (Protein Wnt-8b): listed by CellCall (via LIANA), CellChatDB (via LIANA), CellChatDB v2, LIANA consensus, OmniPath ligrecextra; WNT signalling; secreted signaling; KEGG: hsa04310; PMID 23209147
15. WNT9A (Protein Wnt-9a): listed by CellCall (via LIANA), CellChatDB (via LIANA), CellChatDB v2, LIANA consensus, OmniPath ligrecextra; WNT signalling; secreted signaling; KEGG: hsa04310; PMID 23209147
16. WNT9B (Protein Wnt-9b): listed by CellCall (via LIANA), CellChatDB (via LIANA), CellChatDB v2, LIANA consensus, OmniPath ligrecextra; WNT signalling; secreted signaling; KEGG: hsa04310; PMID 23209147
17. WNT5B (Protein Wnt-5b): listed by ICELLNET (via LIANA), ICELLNET v2, LIANA consensus; Wnt pathway; PMID 34017835
18. APCDD1 (Protein APCDD1): listed by OmniPath ligrecextra; inhibition
19. BAMBI (BMP and activin membrane-bound inhibitor homolog): listed by OmniPath ligrecextra; stimulation
20. RNF43 (E3 ubiquitin-protein ligase RNF43): listed by OmniPath ligrecextra; inhibition
21. WNT5A (Protein Wnt-5a): listed by ICELLNET v2; Wnt pathway; PMID 24032637, 35303793
22. ZNRF3 (E3 ubiquitin-protein ligase ZNRF3): listed by OmniPath ligrecextra; inhibition